2-aminobut-2-enoate (cpd39889) in ModelSEED biochemistry

formula C4H7NO2, charge 0; SMILES CCC(=[NH2+])C(=O)[O-]; InChIKey WRBRCYPPGUCRHW-UHFFFAOYSA-N

Synonyms: 2-ammoniobut-2-enoate; 2-azaniumylbut-2-enoate

ChEBI 48306

Formed in:
- L-Methionine <=> MTTL + 2-aminobut-2-enoate (rxn49640)
- L-Cystathionine => L-Cysteine + 2-aminobut-2-enoate (rxn49649)
- L-Homoserine => H2O + 2-aminobut-2-enoate (rxn49650)
- L-Threonine <=> H2O + 2-aminobut-2-enoate (rxn51224)
- Homocysteine <=> H+ + H2S + 2-aminobut-2-enoate (rxn51641)
Consumed in:
- 2-aminobut-2-enoate <=> 2-iminobutanoate (rxn51099)
- 2-aminobut-2-enoate => 1-Aminocyclopropane-1-carboxylate (rxn51100)